Automatic matches of the figure's words to Homo sapiens gene names (unchecked): CTD, GRB2, SOS1, SS18, HDAC2, HDAC1

Caption: Role of LLPS in tumorigenesis due to FOs. FOs form functional condensates through LLPS, regulating transcription (A), chromatin remodeling (B), and signaling pathways (C, D) separately, thereby revealing the universality of LLPS as an oncogenic hub. (A) The LCD of FET FO drives LLPS, forms condensates to recruit RNA Pol II, and enhances fusion oncogene transcription, leading to sarcoma and leukemia. (B) SS18-SSX1 condensate readily excludes the HDAC1/2 complex, remodeling the genome structure, resulting in the aberrant accumulation of H3K27ac and overexpression of synovial sarcoma target genes. (C) EML4-ALK FO forms condensates through LLPS, locally concentrates the RAS activation complex GRB2/SOS1, and activates RAS and MAPK signaling pathways to promote lung carcinogenesis. (D) The condensate formed by PKA via LLPS has cAMP and PKA activities that regulate normal cellular activities. PKA FO associated with atypical hepatocellular carcinoma disrupts LLPS, impairs cAMP compartmentalization, aberrant cAMP signaling, and promotes cell proliferation and transformation. Figure created in BioRender. (2025) https://BioRender.com/a81u327
Paper: Liquid-liquid phase separation: an emerging perspective on the tumorigenesis, progression, and treatment of tumors. Qin Jian, et al. Front Immunol. 2025;16(NA). PMC12240780, F4
Pathway figure: LLPS in tumorigenesis due to FOs
